episterol ester, yeast-specific (cpd16880) in ModelSEED biochemistry

formula C1695H2995O101, charge 0

BiGG epistest_SC

Formed in:
- 0.02 Palmitoyl-CoA + 0.03 strcoa + 0.015 Myristoyl-CoA + 0.01 Episterol + 0.655 Hexadecenoyl-CoA + 0.01 Hexacosanoyl-CoA + 0.27 Octadecenoyl-CoA <=> CoA + 0.935 H+ + 0.01 episterol ester, yeast-specific (rxn13254)
Consumed in:
- H2O + 0.01 episterol ester, yeast-specific <=> H+ + 0.02 Palmitate + 0.03 ocdca + 0.015 Myristic acid + 0.01 Episterol + 0.655 hexadecenoate + 0.01 hexacosanoate + 0.27 octadecenoate (rxn13255)
- episterol ester, yeast-specific <=> H2O + imidazole acetol-phosphate (rxn30136)